Possible Homo sapiens genes, matched automatically to the figure's text: IL6, SOCS3, JAK1, JAK2, JAK3, TYK2, TRA-TGC7-1, STAT3, PTPN11, NFKB1, MAPK1, MAPK3, MAPK11, MAPK12, MAPK13, MAPK14, MAPK8, MAPK9, MAPK10, AKT1, AKT2, AKT3

Caption: The main sources and signaling pathways of interleukin 6. (A) schematic diagram illustrating the primary cellular sources of IL-6, including monocytes, macrophages, T cells, B cells, fibroblast, and endothelial cells. (B) depiction of the three major IL-6 signaling pathways. IL-6 binds to the mIL-6R and activates the classical signaling pathway, which exerts anti-inflammatory effects. Additionally, IL-6 can bind to the sIL-6R, triggering the trans-signaling pathway that promotes inflammation. Through cluster signaling, DCs are able to trans-present IL-6 through a complex containing DC-expressed IL-6Rα bound to IL-6 that can interact with gp130 expressed on T cells, mediating pathogenic T cell differentiation (The figure is created in https://BioRender.com)
Paper: IL-6 and Olfactory Dysfunction: Focus on Changes, Effects, and Mechanisms. Xiao-Yu Song, et al. Mediators Inflamm. 2025;2025(NA). PMC12105899, F1
Pathway figure: Main sources and signaling pathways of interleukin 6
